GTF2F1 (general transcription factor IIF, polypeptide 1, 74kDa)
Signalling relations curated in SPIKE. Organism: Homo sapiens.

Member of: TFIIF (complex)
Interacts with: MSX2 (IP) [PMID 16189514]; TAF1 (Y2H) [PMID 7590250, 17145710]; CTDSP1 (IP) [PMID 16189514]; MAGEC1 (Y2H) [PMID 17145710]; GTF2B [PMID 16878124]; FEZ1 (IP) [PMID 16169070]; PSMC2 (IP) [PMID 16189514]; PTN (IP) [PMID 16169070, 16713569]; AR (IP) [PMID 9238003, 16713569]; GTF2F2 (IP) [PMID 16189514]; ARNT [PMID 8794892]